Pathway: lipid IV(A) biosynthesis
Organism: Shewanella woodyi (strain ATCC 51908 / MS32)

Class: Glycolipid biosynthesis

Sub-pathway: lipid IV(A) from (3R)-3-hydroxytetradecanoyl-[acyl-carrier-protein] and UDP-N-acetyl-alpha-D-glucosamine
Step 2 of 6: UDP-3-O-acyl-N-acetylglucosamine deacetylase, gene lpxC (Swoo_4528), UniProt B1KKX2, EC 3.5.1.108
  a UDP-3-O-[(3R)-3-hydroxyacyl]-N-acetyl-alpha-D-glucosamine + H2O = a UDP-3-O-[(3R)-3-hydroxyacyl]-alpha-D-glucosamine + acetate [RHEA:67816]
  Cofactors: Zn(2+)
  Function: Catalyzes the hydrolysis of UDP-3-O-myristoyl-N-acetylglucosamine to form UDP-3-O-myristoylglucosamine and acetate, the committed step in lipid A biosynthesis.
  Evidence for the pathway: by sequence model
Step 6 of 6: Tetraacyldisaccharide 4'-kinase, gene lpxK (Swoo_1820), UniProt B1KNM7, EC 2.7.1.130
  a lipid A disaccharide + ATP = a lipid IVA + ADP + H(+) [RHEA:67840]
  Function: Transfers the gamma-phosphate of ATP to the 4'-position of a tetraacyldisaccharide 1-phosphate intermediate (termed DS-1-P) to form tetraacyldisaccharide 1,4'-bis-phosphate (lipid IVA).
  Evidence for the pathway: by sequence model
